Pathway figure: Cardiac insulin signaling pathway and substrate uptake
Paper: Putative Role of Protein Palmitoylation in Cardiac Lipid-Induced Insulin Resistance. Francesco Schianchi, et al. Int J Mol Sci. 2020 Dec;21(24):9438. PMC7764417, F1
Text mining of the figure suggests these Homo sapiens genes: SLC2A4, CD36, PIK3CA, PIK3CB, PIK3CD, PIK3CG, PIK3R3, PIK3R4, PIK3R5, PIK3R6, PIK3R1, PIK3R2, AKT2, TBC1D4, AGFG1, RAB10, RAB11A, RAB11B, RAB12, RAB13, RAB14, RAB15, RAB17, RAB18, RAB19, RAB1A, RAB1B, RAB1C, RAB20, RAB21, RAB22A, RAB23, RAB24, RAB25, RAB26, RAB27A, RAB27B, RAB28, RAB2A, RAB2B, RAB30, RAB31, RAB32, RAB33A, RAB33B, RAB34, RAB35, RAB36, RAB37, RAB38, RAB39A, RAB39B, RAB3A, RAB3B, RAB3C, RAB3D, RAB40A, RAB40AL, RAB40B, RAB40C, RAB41, RAB42, RAB43, RAB44, RAB4A, RAB4B, RAB5A, RAB5B, RAB5C, RAB6A, RAB6B, RAB6C, RAB7A, RAB7B, RAB29, RAB8A, RAB8B, RAB9A, RAB9B, RABL2A, RABL2B, RABL3, IFT22

Caption: Cardiac insulin signaling pathway and substrate uptake. Binding of insulin to the insulin receptor (IR) stimulates IR autophosphorylation, which activates insulin receptor substrate-1 (IRS-1). Phosphorylated IRS-1 then stimulates phosphatidylinositol 3-kinase (PI3K) to convert the lipid metabolite PIP2 into PIP3, the activator of Akt2 kinase. Once activated, Akt2 performs inhibiting phosphorylation on RabGAP AS160, thereby de-inhibiting Rab proteins, which trigger the budding of vesicles containing GLUT4 (in orange) and CD36 (in light green) substrate transporters from the endosome. Budding of GLUT4 vesicles in response to insulin also happens from an additional GLUT4 intracellular storage compartment, namely GLUT4 storage vesicles (GSVs). Following vesicle formation, GLUT4 and CD36 will travel to the sarcolemma to mediate the uptake of glucose and (long-chain) fatty acids, respectively. The fusion between GLUT4- or CD36-containing vesicles and the sarcolemma is mediated by v- and t-SNARE proteins (not represented in the figure). The tuned subcellular recycling of these substrate transporter molecules to and from the sarcolemma translates into balanced glucose and fatty acid uptake rates, which is necessary for proper myocardial functioning.
